Fenitrothion
Bos taurus, Comparative Toxicogenomics Database, MeSH D005278

Fenitrothion analog results in decreased activity of protein:
- CEL (PMID 16449251)
